microRNA: ath-miR169a-5p
Species: Arabidopsis thaliana
Database: miRTarBase

Repressed targets (2):
- NF-YA1, nuclear factor Y, subunit A1: Microarray, Northern blot, qRT-PCR (Functional MTI (Weak)), PMID 20110261
- NF-YA2, nuclear factor Y, subunit A2: Microarray, Northern blot, qRT-PCR (Functional MTI (Weak)), PMID 20110261
